NTF3 activates NTRK2 (TRKB) signaling

Organism: Homo sapiens
Source: Reactome R-HSA-9025046; GO: positive regulation of neurotrophin TRK receptor signaling pathway (GO:0051388)

Neurotrophin receptor tyrosine kinase NTRK2 (TRKB) is a low affinity receptor for neurotrophin-3 (NTF3, also known as NT-3) (Soppet et al. 1991). NTF3 predominantly functions as the ligand for the NTRK3 (TRKC) receptor (Marsh and Palfrey 1996). Binding to NTF3 can trigger NTRK2 dimerization (Ohira et al. 2001) and trans-autophosphorylation of NTRK2 dimers on conserved tyrosine residues in the cytoplasmic tail of the receptor (Middlemas et al. 1994). The efficacy of this process, however, is low in comparison to NTRK2 activation by BDNF and NTF3, and downstream signaling has not been studied.
References, PMID: 8752100, 8106527, 11536331, 1645620

Parent pathway: Signaling by NTRK2 (TRKB)

Steps in order:

Reaction 1: NTF3 binds NTRK2 (TRKB)
Inputs: NTRK2 [plasma membrane] + NTF3 homodimer [extracellular region]
Outputs: NT-3:TRKB [plasma membrane]
The neurotrophic factor NTF3 (neurotrophin-3), which functions as a homodimer (Butte et al. 1998), is a ligand for the neurotrophin receptor tyrosine kinase NTRK2 (TRKB) (Soppet et al. 1991).
Where:
  NTF3 homodimer = complex of 2 NTF3
  NT-3:TRKB = complex of NTRK2, NTF3 homodimer
References, PMID: 9836577, 1645620
Followed by: step 2

Reaction 2: NTF3-bound NTRK2 dimerizes
Inputs: NTRK2 + NT-3:TRKB
Outputs: NTF3:NTRK2 homodimer
Compartment: plasma membrane
Based on studies in macaque monkeys, NTF3 (neurotrophin-3) binding induces dimerization of the NTRK2 (TRKB) receptor (Ohira et al. 2001).
Where:
  NTF3:NTRK2 homodimer = complex of NTRK2, NT-3:TRKB
References, PMID: 11536331
Followed by: step 3

Reaction 3: NTF3-bound NTRK2 dimers trans-autophosphorylate
Inputs: NTF3:NTRK2 homodimer [plasma membrane] + 10 ATP [cytosol]
Outputs: NT-3:p-5Y-TRKB homodimer [plasma membrane] + 10 ADP [cytosol]
Catalyst: NTF3:NTRK2 homodimer [plasma membrane], protein tyrosine kinase activity (EC 2.7.10.2)
NTF3-induced dimerization of the receptor tyrosine kinase NTRK2 (TRKB) leads to trans-autophosphorylation of NTRK2 on evolutionarily conserved tyrosine residues in the cytoplasmic tail of NTRK2. Phosphorylation of NTRK2 at Y817 and in the region containing residues Y702, Y706 and Y707 in response to NTF3 stimulation was demonstrated with recombinant human NTF3 and recombinant rat Ntrk2. Residues Y702, Y706, Y707 and Y817 of the full-length human NTRK2 correspond to residues Y670, Y674, Y675 and Y785 of the mature rat Ntrk2 (Middlemas et al. 1994). Phosphorylation at Y516 of NTRK2 has not been examined but is assumed. NTRK2 is a low affinity receptor for NTF3, and NTF3 preferentially signals through NTRK3 (TRKC) (Marsh and Palfrey 1996).
Where:
  NT-3:p-5Y-TRKB homodimer = complex of NT-3:p-5Y-TRKB, p-5Y-NTRK2
  NT-3:p-5Y-TRKB = complex of NTF3 homodimer, p-5Y-NTRK2
  p-5Y-NTRK2: with O4'-phospho-L-tyrosine at 516, O4'-phospho-L-tyrosine at 702, O4'-phospho-L-tyrosine at 706, O4'-phospho-L-tyrosine at 707, O4'-phospho-L-tyrosine at 817
References, PMID: 8752100, 8106527
Leads on, in another pathway, to: p-Y817 of p-5Y-NTRK2 recruits PLCG1 (in Activated NTRK2 signals through PLCG1)

Genes (2): NTF3, NTRK2